Pathway figure: Compounds and hitting targets on ICH
Paper: Assessing the Pharmacological and Therapeutic Efficacy of Traditional Chinese Medicine Liangxue Tongyu Prescription for Intracerebral Hemorrhagic Stroke in Neurological Disease Models. Xun Li, et al. Front Pharmacol. 2018;9:1169. PMC6232344, F3
Candidate Homo sapiens genes, from OCR of the figure and alias matching: TLR4, WNK3, EGI, BAX, CASP9, NLRP3, PSS

Caption: Compounds and hitting targets on ICH. It showed an intuitional three-level structure that multi-compound hit groups of targets through multi-pathway to play the regulative role. All pathways were involved in compound control process. The nodes are pathway protein targets and the surrounding represent compounds of LP. PR, Paeonia lactiflora Pall.; RO, Rheum officinale Baill.; RG, Rehmannia glutinosa (Gaertn.) Li-bosch.; PN, Panax notoginseng (Burk.) F. H. Chen ex C. Chow.; PS, Paeonia suffruticosa Andr.; AT, Acorus tatarinowii Schott.; BB, Bubalus bubalis Linnaeus.; PA, Pheretima aspergillum (E. Perrier).
